EC 1.10.3.2: laccase (BRENDA) (part 20 of 24)
Reaction: 4 benzenediol +

Protein in Solorina crocea: studied in [Lisov 2007, Forootanfar 2016]
Substrates and products in Solorina crocea: 2,2-azino-bis-(3-ethylbenzthiazolin-6-sulfonate) + O2 -> ? [Lisov 2007]; 2,6-dimethoxyphenol + O2 -> ? (24% of the activity with 2,2-azino-bis-(3-ethylbenzthiazolin-6-sulfonate)) [Lisov 2007]; 2,6-dimethylphenol + O2 -> ? (1% of the activity with 2,2-azino-bis-(3-ethylbenzthiazolin-6-sulfonate)) [Lisov 2007]; p-phenylenediamine + O2 -> ? (7.5% of the activity with 2,2-azino-bis-(3-ethylbenzthiazolin-6-sulfonate)) [Lisov 2007]; pyrogallol + O2 -> ? (19% of the activity with 2,2-azino-bis-(3-ethylbenzthiazolin-6-sulfonate)) [Lisov 2007]; syringaldazine + O2 -> ? (1% of the activity with 2,2-azino-bis-(3-ethylbenzthiazolin-6-sulfonate)) [Lisov 2007]
Inhibitors (-) in Solorina crocea: 1,10-phenanthroline (10 mM, complete loss of activity) [Lisov 2007]; NaN3 (1 mM, complete loss of activity) [Lisov 2007]
Function in Solorina crocea: physiological function (the enzyme is involved in metabolism of solorinin and solorinic acid (responsible for the orange color of the thallus)) [Forootanfar 2016]
Source tissue in Solorina crocea: thallus [Lisov 2007]
Subunits in Solorina crocea: dimer (2 * 76000, SDS-PAGE) [Lisov 2007]
Molecular weight in Solorina crocea: 76000 Da (2 * 76000, SDS-PAGE) [Lisov 2007]; 175000 Da (gel filtration) [Lisov 2007]; 175000 Da [Forootanfar 2016]
pH optimum in Solorina crocea: 4.2 (substrate: 2,2-azino-bis-(3-ethylbenzthiazolin-6-sulfonate) or 2,6-dimethoxyphenol) [Lisov 2007]
pI in Solorina crocea: 4.8 (isoelectric focusing, pH-range: 2.5-5.0) [Lisov 2007]
Thermal stability in Solorina crocea: 35 °C (1 h, about 50% loss of activity) [Lisov 2007]; 50 °C (10 min, about 80% loss of activity) [Lisov 2007]; 60 °C (10 min, about 85% loss of activity. 40 min, complete inactivation) [Lisov 2007]

Protein in Penicillium cyclopium: studied in [El-Shora 2008]
Substrates and products in Penicillium cyclopium: 2,6-dimethoxyphenol + O2 -> ? [El-Shora 2008]; catechol + O2 -> ? [El-Shora 2008]; ferulic acid + O2 -> ? [El-Shora 2008]; guaiacol + O2 -> ? [El-Shora 2008]; the enzyme possesses a catalytic His residue at the active site, substrate specificity, overview [El-Shora 2008]; p-phenylenediamine + O2 -> ? [El-Shora 2008]; pyrogallol + O2 -> ? [El-Shora 2008]; syringaldazine + O2 -> ? (best substrate) [El-Shora 2008]
Inhibitors (-) in Penicillium cyclopium: 4-chloromercuribenzoate [El-Shora 2008]; 5,5 dithiobis(2-nitrobenzoate) [El-Shora 2008]; desferrioxamine mesylate [El-Shora 2008]; diethyldicarbonate (inactivation in simple linear pseudo-first order kinetics, recovery by 0.5 M hydroxylamine) [El-Shora 2008]; no inhibition by iodoacetate and chloroacetamide [El-Shora 2008]; phenylmercuric acetate [El-Shora 2008]
Specific activity in Penicillium cyclopium: 600 µmol/min/mg (purified enzyme) [El-Shora 2008]
pH optimum in Penicillium cyclopium: 5 (assay at) [El-Shora 2008]
Temperature optimum in Penicillium cyclopium: 25 °C (assay at) [El-Shora 2008]
Purification in Penicillium cyclopium: 400fold to homogeneity by ammonium sulfate fractionation, anion exchange chromatography, and gel filtration [El-Shora 2008]
Names used in Penicillium cyclopium: p-diphenol: dioxygen oxidoreductase [El-Shora 2008]

Protein in Penicillium digitatum: studied in [El-Shora 2008]
Substrates and products in Penicillium digitatum: 2,6-dimethoxyphenol + O2 -> ? [El-Shora 2008]; catechol + O2 -> ? [El-Shora 2008]; ferulic acid + O2 -> ? [El-Shora 2008]; guaiacol + O2 -> ? [El-Shora 2008]; the enzyme possesses a catalytic His residue at the active site, substrate specificity, overview [El-Shora 2008]; p-phenylenediamine + O2 -> ? [El-Shora 2008]; pyrogallol + O2 -> ? [El-Shora 2008]; syringaldazine + O2 -> ? (best substrate) [El-Shora 2008]
Inhibitors (-) in Penicillium digitatum: 4-chloromercuribenzoate [El-Shora 2008]; 5,5 dithiobis(2-nitrobenzoate) [El-Shora 2008]; desferrioxamine mesylate [El-Shora 2008]; diethyldicarbonate (inactivation in simple linear pseudo-first order kinetics, recovery by 0.5 M hydroxylamine) [El-Shora 2008]; no inhibition by iodoacetate and chloroacetamide [El-Shora 2008]; phenylmercuric acetate [El-Shora 2008]
Specific activity in Penicillium digitatum: 576 µmol/min/mg (purified enzyme) [El-Shora 2008]
pH optimum in Penicillium digitatum: 5 (assay at) [El-Shora 2008]
Temperature optimum in Penicillium digitatum: 25 °C (assay at) [El-Shora 2008]
Purification in Penicillium digitatum: 360fold to homogeneity by ammonium sulfate fractionation, anion exchange chromatography, and gel filtration [El-Shora 2008]
Names used in Penicillium digitatum: p-diphenol: dioxygen oxidoreductase [El-Shora 2008]

Protein in Talaromyces aculeatus: studied in [El-Shora 2008]
Substrates and products in Talaromyces aculeatus: 2,6-dimethoxyphenol + O2 -> ? [El-Shora 2008]; catechol + O2 -> ? [El-Shora 2008]; ferulic acid + O2 -> ? [El-Shora 2008]; guaiacol + O2 -> ? [El-Shora 2008]; the enzyme possesses a catalytic His residue at the active site, substrate specificity, overview [El-Shora 2008]; p-phenylenediamine + O2 -> ? [El-Shora 2008]; pyrogallol + O2 -> ? [El-Shora 2008]; syringaldazine + O2 -> ? (best substrate) [El-Shora 2008]
Inhibitors (-) in Talaromyces aculeatus: 4-chloromercuribenzoate [El-Shora 2008]; 5,5 dithiobis(2-nitrobenzoate) [El-Shora 2008]; desferrioxamine mesylate [El-Shora 2008]; diethyldicarbonate (inactivation in simple linear pseudo-first order kinetics, recovery by 0.5 M hydroxylamine) [El-Shora 2008]; no inhibition by iodoacetate and chloroacetamide [El-Shora 2008]; phenylmercuric acetate [El-Shora 2008]
Specific activity in Talaromyces aculeatus: 500 µmol/min/mg (purified enzyme) [El-Shora 2008]
pH optimum in Talaromyces aculeatus: 5 (assay at) [El-Shora 2008]
Temperature optimum in Talaromyces aculeatus: 25 °C (assay at) [El-Shora 2008]
Purification in Talaromyces aculeatus: 250fold to homogeneity by ammonium sulfate fractionation, anion exchange chromatography, and gel filtration [El-Shora 2008]
Names used in Talaromyces aculeatus: p-diphenol: dioxygen oxidoreductase [El-Shora 2008]

Protein in Bombyx mori: Kinsyu x Showa [Yatsu 2009]; studied in [Forootanfar 2016]
Substrates and products in Bombyx mori: dopamine + O2 -> ? [Yatsu 2009]; methyl hydroquinone + O2 -> ? [Yatsu 2009]
Metals and ions in Bombyx mori: Cu2+ (multi-copper enzyme) [Yatsu 2009]
Function in Bombyx mori: physiological function (the enzyme is involved in cuticle sclerotization) [Forootanfar 2016]
Expression in Bombyx mori: up-regulated (laccase2 is highly expressed in the epidermis prior to ecdysis) [Yatsu 2009]
Source tissue in Bombyx mori: cuticle (pupal cuticle) [Yatsu 2009]; epidermis [Yatsu 2009]
Subunits in Bombyx mori: homodimer (2 * 70000, SDS-PAGE) [Yatsu 2009]; homodimer (2 * 84280, mature enzyme, calculated from amino acid sequence) [Yatsu 2009]
Molecular weight in Bombyx mori: 70000 Da (2 * 70000, SDS-PAGE) [Yatsu 2009]; 84280 Da (2 * 84280, mature enzyme, calculated from amino acid sequence) [Yatsu 2009]; 154000 Da (gel filtration) [Yatsu 2009]; 165000 Da [Forootanfar 2016]
Organic solvents in Bombyx mori: 1% (v/v) Triton X-100 and 8 M urea have little or no influence on the strength of cuticle laccase activity [Yatsu 2009]
Purification in Bombyx mori: ammonium sulfate precipitation, Q-Sepharose column chromatography, HiTrap Q column chromatography, Mono Q column chromatography, and Superdex-200 gel filtration [Yatsu 2009]
Names used in Bombyx mori: benzenediol:O2 oxidoreductase [Yatsu 2009]; Lac2 [Yatsu 2009]; laccase2 [Yatsu 2009]

Protein in Bacillus subtilis X1: cotA (M9Y1F2) [Guan 2014]
Substrates and products in Bacillus subtilis X1: 2,2'-azino-bis-(3-ethylbenzthiazoline-6-sulfonic acid) + O2 -> ? [Guan 2014]; 2,6-dimethoxyphenol + O2 -> ? [Guan 2014]; two anthraquinonic dyes (reactive blue 4 and reactive yellow brown) and two azo dyes (reactive red 11 and reactive brilliant orange) can be partially decolorized by purified laccase in the absence of a mediator. The decolorization process is efficiently promoted when methylsyringate is present, with more than 90 % of color removal occurring in 3 h at pH 7.0 or 9.0 [Guan 2014]; syringaldazine + O2 -> ? [Guan 2014]
pH optimum in Bacillus subtilis X1: 4.4 (substrate: 2,2'-azino-bis-(3-ethylbenzthiazoline-6-sulfonic acid)) [Guan 2014]; 6.9 (substrate: syringaldazine) [Guan 2014]; 7.3 (substrate: 2,6-dimethoxyphenol) [Guan 2014]
Temperature optimum in Bacillus subtilis X1: 60 °C [Guan 2014]
Temperature range in Bacillus subtilis X1: 30-80 °C (30°C: about 50% of maximal activity, 80°C: about 45% of maximal activity) [Guan 2014]
pH stability in Bacillus subtilis X1: 3 (unstable at, 23 and 15% of the original activity remains after incubation for 1 and 3 days respectively) [Guan 2014]; 7 (37°C, no loss of laccase activity after 10 days of incubation) [Guan 2014]; 9 (37°C, no loss of laccase activity after 10 days of incubation) [Guan 2014]
Thermal stability in Bacillus subtilis X1: 50 °C (10 h, no loss of activity) [Guan 2014]; 60 °C (10 h, no loss of activity) [Guan 2014]; 70 °C (half-life: 6 h) [Guan 2014]; 80 °C (half-life: 2.5 h, 21 % of the initial activity is detected after 10 h) [Guan 2014]
Cloning in Bacillus subtilis X1: efficiently expressed in Escherichia coli in a biologically active form [Guan 2014]
Application in Bacillus subtilis X1: degradation (laccase can be efficiently used to decolorize synthetic dye and help in waste water treatment. Two anthraquinonic dyes (reactive blue 4 and reactive yellow brown) and two azo dyes (reactive red 11 and reactive brilliant orange) can be partially decolorized by purified laccase in the absence of a mediator. The decolorization process is efficiently promoted when methylsyringate is present, with more than 90 % of color removal occurring in 3 h at pH 7.0 or 9.0) [Guan 2014]; environmental protection (laccase can be efficiently used to decolorize synthetic dye and help in waste water treatment. Two anthraquinonic dyes (reactive blue 4 and reactive yellow brown) and two azo dyes (reactive red 11 and reactive brilliant orange) can be partially decolorized by purified laccase in the absence of a mediator. The decolorization process is efficiently promoted when methylsyringate is present, with more than 90 % of color removal occurring in 3 h at pH 7.0 or 9.0) [Guan 2014]

Protein in Streptomyces cyaneus: studied in [Forootanfar 2016]; F6L7B5 [Guan 2018]
Substrates and products in Streptomyces cyaneus: 2,2'-azino-bis(3-ethylbenzothiazoline-6-sulfonic acid) + O2 -> ? [Guan 2018]; 2,6-dimethylphthalate + O2 -> ? [Guan 2018]; guaiacol + O2 -> 6-methoxycyclohexa-2,4-dienone + H2O [Guan 2018]
Metals and ions in Streptomyces cyaneus: copper (multicopper enzyme) [Guan 2018]
kcat/KM in Streptomyces cyaneus: 1.72 mM-1 s-1 for 2,2'-azino-bis(3-ethylbenzothiazoline-6-sulfonic acid) (pH and temperature not specified in the publication) [Guan 2018]; 4.737 mM-1 s-1 for 2,6-dimethylphthalate (pH and temperature not specified in the publication) [Guan 2018]; 5.17 mM-1 s-1 for guaiacol (pH and temperature not specified in the publication) [Guan 2018]
Function in Streptomyces cyaneus: physiological function (the enzyme is involved in solubilization and mineralization of lignin) [Forootanfar 2016]
Molecular weight in Streptomyces cyaneus: 75000 Da [Forootanfar 2016]; 69500 Da [Guan 2018]
pH optimum in Streptomyces cyaneus: 5.5 (substrate: 2,6-dimethylphthalate) [Guan 2018]
Temperature optimum in Streptomyces cyaneus: 80 °C (substrate: 2,2'-azino-bis(3-ethylbenzothiazoline-6-sulfonic acid)) [Guan 2018]
pI in Streptomyces cyaneus: 5.6 [Forootanfar 2016]
pH stability in Streptomyces cyaneus: 5.5 (24 h, 40% of activity) [Guan 2018]
Thermal stability in Streptomyces cyaneus: 60 °C (1 h, 50% loss of activity) [Guan 2018]
Cloning in Streptomyces cyaneus: expression in Escherichia coli [Guan 2018]
Application in Streptomyces cyaneus: paper production (biobleaching of eucalyptus kraft pulps results in a significant decrease in the kappa number and a significant increase in the brightness of the pulps) [Guan 2018]
Names used in Streptomyces cyaneus: Benzenediol:oxygen oxidoreductase [Guan 2018]

Protein in Hexagonia tenuis: studied in [Chaurasia 2015]
Substrates and products in Hexagonia tenuis: 2,2'-azino-bis-(3-ethylbenzthiazoline-6-sulfonic acid) + O2 -> ? [Chaurasia 2015]; 2,6-dimethoxyphenol + O2 -> ? [Chaurasia 2015]; syringaldazine + O2 -> ? [Chaurasia 2015]
KM in Hexagonia tenuis: 0.036 mM for 2,2'-azino-bis-(3-ethylbenzthiazoline-6-sulfonic acid) (pH 5.0, 25°C) [Chaurasia 2015]; 0.08 mM for 2,6-dimethoxyphenol (pH 4.5, 37°C) [Chaurasia 2015]; 0.087 mM for syringaldazine (pH 6.0, 50°C) [Chaurasia 2015]
kcat in Hexagonia tenuis: 2.54 s-1 for 2,2'-azino-bis-(3-ethylbenzthiazoline-6-sulfonic acid) (pH 5.0, 25°C) [Chaurasia 2015]; 2.54 s-1 for 2,6-dimethoxyphenol (pH 4.5, 37°C) [Chaurasia 2015]; 2.54 s-1 for syringaldazine (pH 6.0, 50°C) [Chaurasia 2015]
kcat/KM in Hexagonia tenuis: 29.2 mM-1 s-1 for syringaldazine (pH 6.0, 50°C) [Chaurasia 2015]; 31.7 mM-1 s-1 for 2,6-dimethoxyphenol (pH 4.5, 37°C) [Chaurasia 2015]; 70.5 mM-1 s-1 for 2,2'-azino-bis-(3-ethylbenzthiazoline-6-sulfonic acid) (pH 5.0, 25°C) [Chaurasia 2015]
Localisation in Hexagonia tenuis: extracellular [Chaurasia 2015]
Source tissue in Hexagonia tenuis: culture filtrate [Chaurasia 2015]
Subunits in Hexagonia tenuis: x * 100000, SDS-PAGE [Chaurasia 2015]
pH optimum in Hexagonia tenuis: 3.5 (substrate: 2,6-dimethoxyphenol) [Chaurasia 2015]
Temperature optimum in Hexagonia tenuis: 45 °C [Chaurasia 2015]
pH stability in Hexagonia tenuis: 4 (1 h, most stable at pH 4.0) [Chaurasia 2015]
Application in Hexagonia tenuis: synthesis (selective biotransformation of aromatic methyl group to aldehyde group in presence of diammonium salt of 2,2'-azino-bis-(3-ethylbenzthiazoline-6-sulfonic acid) as the mediator) [Chaurasia 2015]

Protein in Pycnoporus sp. (in: Fungi): isolated from a decayed Elaeocarpus sylvestris, identification [Wang 2009]
Substrates and products in Pycnoporus sp. (in: Fungi): 2,6-dimethylphenol + O2 -> ? [Wang 2009]; the laccase can effectively decolorize two commercial wool dyes, weak acid blue AS and diamond black PV, up to 88% and 74.7%, respectively, within 2 h in the absence of any redox mediators [Wang 2009]
Metals and ions in Pycnoporus sp. (in: Fungi): Cu2+ (activates 1.8fold at 2.0 mM) [Wang 2009]
Localisation in Pycnoporus sp. (in: Fungi): extracellular [Wang 2009]
Source tissue in Pycnoporus sp. (in: Fungi): basidiocarp (resupinate without stem) [Wang 2009]; the highest laccase activity of 24.1 U/ml, approximately 40fold than that in basal medium, is achieved in optimal culture medium in submerged fermentation, optimization, e.g. to 35°C, 2 mM Cu2+, and pH 3.5, overview [Wang 2009]
pH optimum in Pycnoporus sp. (in: Fungi): 4-4.5 [Wang 2009]
pH range in Pycnoporus sp. (in: Fungi): 3-10 [Wang 2009]
Temperature optimum in Pycnoporus sp. (in: Fungi): 70 °C [Wang 2009]
Temperature range in Pycnoporus sp. (in: Fungi): 100 °C (a cold adaptation enzyme with a relative catalytic activity of 30.2% at 0°C, but also a high thermostable enzyme. About 50-70% of relative activity at 10-30°C) [Wang 2009]
pH stability in Pycnoporus sp. (in: Fungi): 4-10 (the laccase has a broad stable pH range. After 72 h incubation at 30°C, the enzyme shows a different stability pattern: the laccase activity decreases rapidly at pH 2.0, 43% remaining activity at pH 4.0 and pH 8.0, over 70% remaining activity at pH 10.0 with a half-life of more than 130 h, the laccase is more stable in an alkaline condition) [Wang 2009]
Thermal stability in Pycnoporus sp. (in: Fungi): 60 °C (half-life is 85.5 h) [Wang 2009]; 70 °C (half-life is 37.2 h) [Wang 2009]; 80 °C (half-life is 2.6 h) [Wang 2009]; 100 °C (half-life is 8.7 min) [Wang 2009]
Application in Pycnoporus sp. (in: Fungi): industry (Pycnoporus sp. SYBC-L1 is a potential candidate for industrial application. It can be exploited for a number of industrial and environmental applications, such as paper pulping and bleaching, textile dye bleaching, bioremediation, and detoxification, overview) [Wang 2009]; synthesis (Pycnoporus sp. SYBC-L1 is a potential candidate for laccase production) [Wang 2009]
Names used in Pycnoporus sp. (in: Fungi): benzenediol-oxygen oxidoreductase [Wang 2009]

Protein in Trametes flavida: studied in [Sharma 2016]
Substrates and products in Trametes flavida: 2,2'-azino-bis-(3-ethylbenzthiazoline-6-sulfonic acid) + O2 -> ? [Sharma 2016]; 2,6-dimethoxyphenol + O2 -> ? [Sharma 2016]; the enzyme transforms toluene and substituted toluenes to corresponding benzaldehyde and substituted benzaldehydes in the absence of mediator molecules with higher catalytic efficiency as compared to other known laccases [Sharma 2016]; syringaldazine + O2 -> ? [Sharma 2016]
KM in Trametes flavida: 0.226 mM for syringaldazine (pH 6.0, 50°C) [Sharma 2016]; 0.366 mM for 2,2'-azino-bis-(3-ethylbenzthiazoline-6-sulfonic acid) (pH 5.0, 25°C) [Sharma 2016]; 0.44 mM for 2,6-dimethoxyphenol (pH 4.5, 37°C) [Sharma 2016]
kcat in Trametes flavida: 6.45 s-1 for 2,2'-azino-bis-(3-ethylbenzthiazoline-6-sulfonic acid) (pH 5.0, 25°C) [Sharma 2016]; 6.45 s-1 for 2,6-dimethoxyphenol (pH 4.5, 37°C) [Sharma 2016]; 6.45 s-1 for syringaldazine (pH 6.0, 50°C) [Sharma 2016]
kcat/KM in Trametes flavida: 14.7 mM-1 s-1 for 2,6-dimethoxyphenol (pH 4.5, 37°C) [Sharma 2016]; 17.6 mM-1 s-1 for 2,2'-azino-bis-(3-ethylbenzthiazoline-6-sulfonic acid) (pH 5.0, 25°C) [Sharma 2016]; 28.5 mM-1 s-1 for syringaldazine (pH 6.0, 50°C) [Sharma 2016]
Subunits in Trametes flavida: x * 75000, SDS-PAGE [Sharma 2016]
pH optimum in Trametes flavida: 4.5 (substrate: 2,6-dimethoxyphenol) [Sharma 2016]
Temperature optimum in Trametes flavida: 50 °C (substrate: 2,6-dimethoxyphenol) [Sharma 2016]
pH stability in Trametes flavida: 5 (the enzyme is most stable at pH 5.0 when exposed for 1 h) [Sharma 2016]
Thermal stability in Trametes flavida: 45 °C (the enzyme is most stable at 45°C when exposed for 1 h) [Sharma 2016]

Protein in Tropicoporus linteus: studied in [Chaurasia 2014]
Substrates and products in Tropicoporus linteus: 2,2'-azino-bis-(3-ethylbenzthiazoline-6-sulfonic acid) + O2 -> ? [Chaurasia 2014]; 2,6-dimethoxyphenol + O2 -> ? [Chaurasia 2014]; 4-hydroxy-3,5-dimethoxybenzaldehyde azine + O2 -> ? [Chaurasia 2014]; in the presence of 2,2'-azino-bis-(3-ethylbenzthiazoline-6-sulfonic acid) as the mediator, the enzyme transforms toluene, 3-nitrotoluene and 4-chlorotoluene to benzaldehyde, 3-nitrobenzaldehyde and 4-chlorobenzaldehyde, respectively [Chaurasia 2014]
KM in Tropicoporus linteus: 0.042 mM for 2,2'-azino-bis-(3-ethylbenzthiazoline-6-sulfonic acid) (pH and temperature not specified in the publication) [Chaurasia 2014]; 0.092 mM for 4-hydroxy-3,5-dimethoxybenzaldehyde azine (pH and temperature not specified in the publication) [Chaurasia 2014]; 0.16 mM for 2,6-dimethoxyphenol (pH and temperature not specified in the publication) [Chaurasia 2014]
kcat in Tropicoporus linteus: 6.85 s-1 for 2,6-dimethoxyphenol (pH and temperature not specified in the publication) [Chaurasia 2014]; 6.85 s-1 for 4-hydroxy-3,5-dimethoxybenzaldehyde azine (pH and temperature not specified in the publication) [Chaurasia 2014]; 6.85 s-1 for 2,2'-azino-bis-(3-ethylbenzthiazoline-6-sulfonic acid) (pH and temperature not specified in the publication) [Chaurasia 2014]
kcat/KM in Tropicoporus linteus: 42.8 mM-1 s-1 for 2,6-dimethoxyphenol (pH and temperature not specified in the publication) [Chaurasia 2014]; 74.4 mM-1 s-1 for 4-hydroxy-3,5-dimethoxybenzaldehyde azine (pH and temperature not specified in the publication) [Chaurasia 2014]; 163.1 mM-1 s-1 for 2,2'-azino-bis-(3-ethylbenzthiazoline-6-sulfonic acid) (pH and temperature not specified in the publication) [Chaurasia 2014]
Localisation in Tropicoporus linteus: extracellular [Chaurasia 2014]
Subunits in Tropicoporus linteus: x * 70000, SDS-PAGE [Chaurasia 2014]
pH stability in Tropicoporus linteus: 5 (the enzyme iss the most stable at pH 5.0 after 1 h reaction) [Chaurasia 2014]
Thermal stability in Tropicoporus linteus: the activation energy for thermal denaturation of the enzyme is 38.20 kJ/mole/K [Chaurasia 2014]

Protein in Neurospora crassa: studied in [Germann 1988, Lerch 1978, Froehner 1974]
Substrates and products in Neurospora crassa: ascorbate + O2 -> ? [Froehner 1974]; gallic acid + O2 -> ? [Froehner 1974]; guaiacol + O2 -> 6-methoxycyclohexa-2,4-dienone + H2O (i.e. 1-hydroxy-2-methoxybenzene) [Froehner 1974]; pyrogallol + O2 -> ? [Froehner 1974]
Metals and ions in Neurospora crassa: copper (4 gatom per mol) [Lerch 1978]; copper (50% of copper is paramagnetic, type 1 Cu2+ and type 2 Cu2+) [Lerch 1978]
Specific activity in Neurospora crassa: depending on isozyme, substrate and pH [Froehner 1974]
Localisation in Neurospora crassa: extracellular [Lerch 1978, Froehner 1974]; intracellular [Froehner 1974]
Source tissue in Neurospora crassa: culture filtrate [Lerch 1978, Froehner 1974]
Post-translational modification in Neurospora crassa: glycoprotein (sugar content 11%) [Froehner 1974]
Subunits in Neurospora crassa: monomer (1 * 64000, SDS-PAGE) [Lerch 1978]
Molecular weight in Neurospora crassa: 64000 Da (1 * 64000, SDS-PAGE) [Lerch 1978]; 64000-65000 Da (gel filtration) [Lerch 1978]; 64000-65000 Da (sedimentation equilibrium centrifugation) [Froehner 1974]
Cloning in Neurospora crassa: enzyme is synthesized as precursor [Germann 1988]

Protein in Pyrrhoderma noxium: studied in [Geiger 1986]
Substrates and products in Pyrrhoderma noxium: coniferic acid + O2 -> ? + H2O [Geiger 1986]; ferulic acid + O2 -> 3-(4-hydroxy-3-oxo-cyclohexa-1,5-dienyl)-acrylic acid + H2O [Geiger 1986]; guaiacol + O2 -> 6-methoxycyclohexa-2,4-dienone + H2O [Geiger 1986]; p-coumaric acid + O2 -> ? + H2O [Geiger 1986]; quinol + O2 -> ? + H2O [Geiger 1986]; sinapic acid + O2 -> 3-(3,5-dimethoxy-4-oxo-cyclohexa-1,5-dienyl)-acrylic acid + H2O [Geiger 1986]; sinapic acid + O2 -> ? + H2O [Geiger 1986]; thioglycolic lignin + O2 -> ? [Geiger 1986]
Metals and ions in Pyrrhoderma noxium: copper [Geiger 1986]
Inhibitors (-) in Pyrrhoderma noxium: potassium cyanide (87% at 0.1 mM) [Geiger 1986]
Specific activity in Pyrrhoderma noxium: depending on isozyme, substrate and pH [Geiger 1986]
Localisation in Pyrrhoderma noxium: extracellular [Geiger 1986]
Source tissue in Pyrrhoderma noxium: culture filtrate [Geiger 1986]
Subunits in Pyrrhoderma noxium: monomer [Geiger 1986]
Molecular weight in Pyrrhoderma noxium: 70000 Da (gel filtration) [Geiger 1986]
pH optimum in Pyrrhoderma noxium: 4 (laccase LN) [Geiger 1986]

Protein in Coriolisimus fulvocinerea: studied in [Smirnov 2001]
Substrates and products in Coriolisimus fulvocinerea: ferulic acid + O2 -> 3-(4-hydroxy-3-oxo-cyclohexa-1,5-dienyl)-acrylic acid + H2O [Smirnov 2001]; guaiacol + O2 -> 6-methoxycyclohexa-2,4-dienone + H2O [Smirnov 2001]; overview substrates, kinetics and stoichiometry [Smirnov 2001]; quinol + O2 -> ? + H2O [Smirnov 2001]; sinapic acid + O2 -> 3-(3,5-dimethoxy-4-oxo-cyclohexa-1,5-dienyl)-acrylic acid + H2O [Smirnov 2001]; vanillic acid + O2 -> 4-carboxy-2-methoxycyclohexa-2,4-dienone + H2O [Smirnov 2001]; vanillin + O2 -> ? [Smirnov 2001]
KM in Coriolisimus fulvocinerea: study on kinetics, stoichiometries [Smirnov 2001]; 0.007 mM for sinapinic acid [Smirnov 2001]; 0.025 mM for ferulic acid [Smirnov 2001]; 0.086 mM for hydroquinone [Smirnov 2001]; 0.091 mM for guaiacol [Smirnov 2001]; 0.165 mM for vanillic acid [Smirnov 2001]; 3.9 mM for Vanillin [Smirnov 2001]
Post-translational modification in Coriolisimus fulvocinerea: glycoprotein [Smirnov 2001]
Molecular weight in Coriolisimus fulvocinerea: 54000 Da (gel filtration) [Smirnov 2001]

Protein in Pseudomonas putida: soil bacterium. The coexistence of this tyrosinase with a laccase in Pseudomonas putida F6 is reported and both activities characterised [McMahon 2007]
Substrates and products in Pseudomonas putida: L-DOPA + O2 -> ? + H2O [McMahon 2007]; syringaldazine + O2 -> ? [McMahon 2007]
Metals and ions in Pseudomonas putida: copper [McMahon 2007]
KM in Pseudomonas putida: 0.11 mM for syringaldazine (enzyme has a higher affinity for syringaldazine than for L-dopa) [McMahon 2007]; 0.84 mM for L-Dopa (enzyme has a higher affinity for syringaldazine than for L-dopa) [McMahon 2007]
Specific activity in Pseudomonas putida: 0.011 µmol/min/mg (CE, purification of Pseudomonas putida F6 laccase-type activity) [McMahon 2007]; 0.061 µmol/min/mg (DEAE, purification of Pseudomonas putida F6 laccase-type activity) [McMahon 2007]; 0.573 µmol/min/mg (Resource Q, purification of Pseudomonas putida F6 laccase-type activity) [McMahon 2007]; 4.57 µmol/min/mg (gel filtration, purification of Pseudomonas putida F6 laccase-type activity) [McMahon 2007]
Localisation in Pseudomonas putida: cytoplasm [McMahon 2007]
Molecular weight in Pseudomonas putida: 59000 Da (indicated by gel filtration chromatography) [McMahon 2007]
pH optimum in Pseudomonas putida: 7 (assay at, most stable at pH 7.0) [McMahon 2007]
Temperature optimum in Pseudomonas putida: 30 °C (assay at) [McMahon 2007]
Thermal stability in Pseudomonas putida: 30 °C (stable over a broad range of temperatures and are most stable at 30°C) [McMahon 2007]
Purification in Pseudomonas putida: combination of anion exchange chromatography, gel filtration and gel slicing [McMahon 2007]
Names used in Pseudomonas putida: laccase [McMahon 2007]

Protein in Naganishia albida: studied in [Singhal 2012]
Substrates and products in Naganishia albida: 2,2'-azino-bis(3-ethylbenzthiazoline-6-sulfonic acid) + O2 -> ? [Singhal 2012]
Inhibitors (-) in Naganishia albida: 1,4-diethylenedioxide (complete inhibition at 50% or above) [Singhal 2012]; 2-mercaptoethanol (complete inhibition of laccase activity at 0.1% concentration) [Singhal 2012]; acetone (complete inhibition at 50% or above) [Singhal 2012]; acetonitrile (complete inhibition at 50% or above) [Singhal 2012]; methanol (complete inhibition at 50% or above) [Singhal 2012]; Sodium azide (complete inhibition of laccase activity at 0.1% concentration) [Singhal 2012]
KM in Naganishia albida: Michaelis-Menten kinetics [Singhal 2012]; 0.8158 mM for 2,2'-azino-bis(3-ethylbenzthiazoline-6-sulfonic acid) (pH 2.5, 25°C) [Singhal 2012]
pH optimum in Naganishia albida: 2.5 (with substrate 2,2'-azino-bis(3-ethylbenzthiazoline-6-sulfonic acid)) [Singhal 2012]
Temperature optimum in Naganishia albida: 20-30 °C (with substrate 2,2'-azino-bis(3-ethylbenzthiazoline-6-sulfonic acid)) [Singhal 2012]
Thermal stability in Naganishia albida: 25-65 °C (half-life of 81 min at 25°C, 77 min at 35°C, 64 min at 45°C, 36 min at 55°C, and 21 min at 65°C) [Singhal 2012]
Organic solvents in Naganishia albida: 1,4-dioxan (complete inhibition at 50% or above) [Singhal 2012]; Acetone (complete inhibition at 50% or above) [Singhal 2012]; acetonitrile (complete inhibition at 50% or above) [Singhal 2012]; Methanol (complete inhibition at 50% or above) [Singhal 2012]

Protein in Trametes ochracea: studied in [Smirnov 2001]; Laccase II, main isozyme [Leitner 2002]
Substrates and products in Trametes ochracea: overview substrates, kinetics and stoichiometry [Smirnov 2001]; 2,2'-azinobis(3-ethylbenzothiazoline-6-sulfonic acid) + O2 -> ? + H2O [Leitner 2002]; ferrocyanide + O2 -> ? [Leitner 2002]; iodide + O2 -> ? [Leitner 2002]
KM in Trametes ochracea: study on kinetics, stoichiometries [Smirnov 2001]
Source tissue in Trametes ochracea: culture supernatant [Leitner 2002]
Post-translational modification in Trametes ochracea: glycoprotein [Smirnov 2001]; glycoprotein (18% glycosylation) [Leitner 2002]
Subunits in Trametes ochracea: monomer (1 * 63000, SDS-PAGE) [Leitner 2002]
Molecular weight in Trametes ochracea: 62000 Da (gel filtration) [Smirnov 2001]; 63000 Da (gel filtation) [Leitner 2002]
pH range in Trametes ochracea: 4-5 (depends on substrate) [Leitner 2002]
pI in Trametes ochracea: 3 [Leitner 2002]
Thermal stability in Trametes ochracea: 50 °C (half life 56 h) [Smirnov 2001]

References:
[Germann 1988] Germann, U.A.; Muller, G.; Hunziker, P.E.; Lerch, K. Characterization of two allelic forms of Neurospora crassa laccase. Amino- and carboxyl-terminal processing of a precursor (1988), J. Biol. Chem., 263, 885-896.
[Geiger 1986] Geiger, J.P.; Rio, B.; Nandris, D.; Nicole, M. Laccases of Rigidoporus lignosus and Phellinus noxius (1986), Appl. Biochem. Biotechnol., 12, 121-133.
[Lerch 1978] Lerch, K.; Deinum, J.; Reinhammer, B. The state of copper in Neurospora laccase (1978), Biochim. Biophys. Acta, 534, 7-14.
[Froehner 1974] Froehner, S.C.; Eriksson, K.E. Purification and properties of Neurospora crassa laccase (1974), J. Bacteriol., 120, 458-465.
[Smirnov 2001] Smirnov, S.A.; Koroleva, O.V.; Gavrilova, V.P.; Belova, A.B.; Klyachko, N.L. Laccases from Basidiomycetes: Physicochemical characteristics and substrate specificity towards methoxyphenolic compounds (2001), Biochemistry (Moscow), 66, 774-779.
[Leitner 2002] Leitner, C.; Hess, J.; Galhaup, C.; Ludwig, R.; Nidetzky, B.; Kulbe, K.D.; Haltrich, D. Purification and characterization of a laccase from the white-rot fungus Trametes multicolor (2002), Appl. Biochem. Biotechnol., 98-100, 497-507.
[McMahon 2007] McMahon, A.M.; Doyle, E.M.; Brooks, S.; OConnor, K.E. Biochemical characterization of the coexisting tyrosinase and laccase in the soil bacterium Pseudomonas putida F6 (2007), Enzyme Microb. Technol., 40, 1435-1441.
[Lisov 2007] Lisov, A.V.; Zavarzina, A.G.; Zavarzin, A.A.; Leontievsky, A.A. Laccases produced by lichens of the order Peltigerales (2007), FEMS Microbiol. Lett., 275, 46-52.
[Wang 2009] Wang, Z.; Cai, Y.; Liao, X.; Zhang, F.; Zhang, D.; Li, Z. Production and characterization of a novel laccase with cold adaptation and high thermal stability from an isolated fungus (2009), Appl. Biochem. Biotechnol., 162, 280-294.
[El-Shora 2008] El-Shora, H.; Youssef, M.; Khalaf, S. Inducers and inhibitors of laccase from Penicillium (2008), Biotechnology, 7, 35-42.
[Yatsu 2009] Yatsu, J.; Asano, T. Cuticle laccase of the silkworm, Bombyx mori: purification, gene identification and presence of its inactive precursor in the cuticle (2009), Insect Biochem. Mol. Biol., 39, 254-262.
[Singhal 2012] Singhal, A.; Choudhary, G.; Thakur, I.S. Characterization of laccase activity produced by Cryptococcus albidus (2012), Prep. Biochem. Biotechnol., 42, 113-124.
[Guan 2014] Guan, Z.; Zhang, N.; Song, C.; Zhou, W.; Zhou, L.; Zhao, H.; Xu, C.; Cai, Y.; Liao, X. Molecular cloning, characterization, and dye-decolorizing ability of a temperature- and pH-stable laccase from Bacillus subtilis X1 (2014), Appl. Biochem. Biotechnol., 172, 1147-1157 .
[Chaurasia 2014] Chaurasia, P.K.; Yadav, A.; Yadav, S.S.; Yadava, S. Purification and characterization of laccase secreted by Phellinus linteus MTCC-1175 and its role in the selective oxidation of aromatic methyl group (2014), Appl. Biochem. Microbiol., 49, 592-599 .
[Forootanfar 2016] Forootanfar, H.; Faramarzi, M.A. Insights into laccase producing organisms, fermentation states, purification strategies, and biotechnological applications (2016), Biotechnol. Prog., 31, 1443-1463 .
[Chaurasia 2015] Chaurasia, P.K.; Bharati, S.L.; Yadava, S.; Yadav, R.S. Purification, characterization and synthetic application of a thermally stable laccase from Hexagonia tenuis MTCC-1119 (2015), Indian J. Biochem. Biophys., 52, 60-67 .
[Sharma 2016] Sharma, M.; Chaurasia, P.; Yadav, A.; Yadav, R.; Yadava, S.; Yadav, K. Purification and characterization of a thermally stable yellow laccase from Daedalea flavida MTCC-145 with higher catalytic performance towards selective synthesis of substituted benzaldehydes (2016), Russ. J. Bioorg. Chem., 42, 59-68 .
[Guan 2018] Guan, Z.B.; Luo, Q.; Wang, H.R.; Chen, Y.; Liao, X.R. Bacterial laccases promising biological green tools for industrial applications (2018), Cell. Mol. Life Sci., 75, 3569-3592 .